Curated chemical-gene interactions, Comparative Toxicogenomics Database (part 1 of 2)
Organism: Homo sapiens

The compound results in increased expression of mRNA:
- AGR2, ALDH3A2, ATF3, CCNB1IP1, CCPG1, CDKN1A, CLGN, CXCL3, DIO3, DNAJB9, FGF13, FKBP11, GADD45A, GPNMB, GTPBP2, HERC5, HYOU1, LAMP3, LCN2, MAN1A1, MDK, NEBL, NIBAN1, PECR, S100P, SLC3A2, SLC7A11, SQSTM1, TP53I3, TRIB3, UPP1, WARS1, ZMAT3 (PMID 15638997)
- ACSL1, AMD1, BNIP3, CCNG2, CD9, H2BC3, LRBA, MME, MYO6, RARB, ROM1, SNAP25, SORD, SPINT2, UAP1 (PMID 15790403)
- AAMP, ANKIB1, ASAP2, ATP5ME, B4GALT6, BTBD3, COA1, COPB2, LAMP2, MBD2, SEM1, TAMM41, TRAM1, YTHDF3 (PMID 16631469)
- IGF1, IGFBP2 (PMID 16368782)
- TMSB4X (PMID 17916567)

The compound results in decreased expression of mRNA:
- ACP3, AMACR, AR, BARD1, BCHE, BIRC5, BUB1B, CDC20, CDK1, CDKN2C, CKS2, DKC1, EBP, GCG, GPC1, GPRC5A, IFIT1, KIF20A, KLK2, KLK3, LMNB1, MAD2L1, MCM2, MKI67, MYC, NEK2, NKX3-1, NRP1, NUSAP1, PBK, PCNA, PRC1, RACGAP1, RANBP1, RRM2, SLC4A4, STIP1, TERT, TK1, TPX2, UGT2B17, ZWINT (PMID 15638997)
- CCNA2, CCNB1, CDC6 (PMID 15887248)
- ADRB2 (PMID 18454446)
- FKBP5 (PMID 28500234)
- IGFBP3 (PMID 16368782)
- MSMB (PMID 33932781)
- PIP (PMID 10402478)

The compound results in increased expression of protein:
- AR, KLK3 (PMID 17723170)
- BAX, MYC (PMID 28500234)
- CDKN1A, TP53 (PMID 15638997)
- IGF1, IGFBP3 (PMID 16847815)
- ARG2 (PMID 20711410)

The compound results in decreased expression of protein:
- BCL2L1, CCND1 (PMID 28500234)
- ADRB2 (PMID 18454446)
- ARG1 (PMID 20711410)
- ATF3 (PMID 16516039)
- CDC6 (PMID 15887248)
- KLK3 (PMID 21308717)
- TYMS (PMID 17599054)

The compound results in decreased activity of protein:
- ABCB11, ABCB4 (PMID 28437613)
- AR (PMID 18776922)
- CYP1A1 (PMID 34181028)
- CYP1B1 (PMID 33814510)
- TERT (PMID 15638997)

The compound results in increased expression of:
- AR, BCL2, CDKN1A, CDKN1B (PMID 11845989)

The compound affects the localization of protein:
- CDH1, LDLR (PMID 17440980)
- AR (PMID 17606915)

The compound results in decreased expression of:
- AR, BAX, RXRB (PMID 11845989)

The compound results in decreased secretion of protein:
- IGFBP3 (PMID 16368782)
- KLK3 (PMID 16753443)

The compound binds to protein:
- AR (PMID 15308689)

The compound results in increased activity of protein:
- PTEN (PMID 16637073)

The compound results in increased phosphorylation of protein:
- RB1 (PMID 17599054)

Interactions in context:
- the compound inhibits the reaction [Dihydrotestosterone results in increased expression of ADAM9 protein] (PMID 17342749)
- the compound inhibits the reaction [Triiodothyronine results in increased expression of ADRB2 protein] (PMID 18454446)
- the compound inhibits the reaction [Metribolone results in increased phosphorylation of AKT1 protein] (PMID 17325745)
- the compound inhibits the reaction [Dihydrotestosterone results in increased expression of ALDH1A3 mRNA] (PMID 17526768)
- the compound inhibits the reaction [Calcitriol results in increased expression of APRIN] (PMID 15754350)
- AR gene mutant form results in decreased susceptibility to the compound (PMID 16015592)
- AR protein affects the susceptibility to the compound (PMID 16015592)
- AR protein alternative form results in decreased susceptibility to the compound (PMID 28500234)
- AR protein promotes the reaction [the compound promotes the reaction [PHB1 protein binds to KLK3 promoter]] (PMID 18487222)
- [Azacitidine analog results in increased expression of AR protein] which results in increased susceptibility to the compound (PMID 18324645)
- the compound affects the reaction [beta-hexachlorocyclohexane affects the expression of AR protein] (PMID 33207735)
- the compound affects the reaction [Testosterone affects the expression of AR protein] (PMID 33207735)
- the compound binds to and affects the localization of and affects the activity of AR protein (PMID 19359544)
- the compound binds to and results in decreased activity of AR protein (PMID 11981028, 15994348, 17804755)
- [the compound binds to and results in decreased activity of AR protein] inhibits the reaction [Dehydroepiandrosterone results in decreased expression of CYP1A2 mRNA] (PMID 23603339)
- the compound binds to and results in increased activity of AR protein mutant form (PMID 16266977, 21506597, 27473015)
- [the compound binds to AR protein] which binds to KLK3 promoter (PMID 12376534, 15308689)
- [the compound co-treated with Testosterone] affects the expression of and results in decreased activity of AR protein (PMID 21036700)
- the compound inhibits the reaction [[6-fluorotestosterone co-treated with Norgestrel] binds to and results in increased activity of AR protein] (PMID 33049310)
- the compound inhibits the reaction [alpha-naphthoflavone inhibits the reaction [Particulate Matter analog inhibits the reaction [Dihydrotestosterone results in increased activity of AR protein]]] (PMID 12970580)
- the compound inhibits the reaction [alpha-naphthoflavone inhibits the reaction [Vehicle Emissions analog inhibits the reaction [Dihydrotestosterone results in increased activity of AR protein]]] (PMID 12970580)
- the compound inhibits the reaction [AR protein alternative form binds to KLK3 promoter] (PMID 28500234)
- the compound inhibits the reaction [AR protein alternative form promotes the reaction [Dihydrotestosterone results in increased expression of KLK3 mRNA]] (PMID 28500234)
- the compound inhibits the reaction [AR protein binds to KLK3 promoter] (PMID 28500234)
- the compound inhibits the reaction [AR protein binds to NCOA1 protein] (PMID 11981028)
- the compound inhibits the reaction [bisphenol A promotes the reaction [EGFR protein binds to AR protein]] (PMID 29383186)
- the compound inhibits the reaction [Cadmium Chloride results in decreased expression of AR mRNA] (PMID 11751618)
- the compound inhibits the reaction [Cadmium Chloride results in decreased expression of AR protein] (PMID 11751618)
- the compound inhibits the reaction [Dihydrotestosterone affects the localization of AR protein] (PMID 24759320)
- the compound inhibits the reaction [Dihydrotestosterone binds to and results in increased activity of AR protein] (PMID 17606915)
- the compound inhibits the reaction [[Dihydrotestosterone binds to and results in increased activity of AR protein] which results in increased expression of KLK3 protein] (PMID 15336702)
- the compound inhibits the reaction [Dihydrotestosterone binds to AR protein] (PMID 27720946)
- the compound inhibits the reaction [Dihydrotestosterone promotes the reaction [AR protein binds to MYC enhancer]] (PMID 24759320)
- the compound inhibits the reaction [Dihydrotestosterone results in decreased expression of AR mRNA] (PMID 11751618)
- the compound inhibits the reaction [Dihydrotestosterone results in increased activity of AR protein] (PMID 12730620, 12970580, 15171712)
- the compound inhibits the reaction [Dihydrotestosterone results in increased activity of AR protein mutant form] (PMID 15171712)
- the compound inhibits the reaction [Dihydrotestosterone results in increased expression of and results in increased phosphorylation of AR protein] (PMID 28757136)
- the compound inhibits the reaction [Dihydrotestosterone results in increased expression of AR mRNA] (PMID 16877366)
- the compound inhibits the reaction [Estradiol results in increased activity of AR protein] (PMID 15171712)
- the compound inhibits the reaction [Estradiol results in increased activity of AR protein mutant form] (PMID 15171712)
- the compound inhibits the reaction [Fludrocortisone results in increased activity of AR protein mutant form] (PMID 11956172)
- the compound inhibits the reaction [Flutamide results in increased activity of AR protein mutant form] (PMID 11956172)
- the compound inhibits the reaction [laxogenin analog results in increased activity of AR protein] (PMID 35344071)
- the compound inhibits the reaction [[Metribolone binds to and results in increased activity of AR protein] which results in increased expression of KLK3 protein] (PMID 15336702)
- the compound inhibits the reaction [Metribolone results in increased activity of AR protein] (PMID 10053169, 18324785, 26867867)
- the compound inhibits the reaction [Metribolone results in increased activity of AR protein mutant form] (PMID 11956172)
- the compound inhibits the reaction [Metribolone results in increased folding of and results in increased stability of AR protein] (PMID 18922931)
- the compound inhibits the reaction [OSM protein results in increased activity of AR protein] (PMID 12114440)
- the compound inhibits the reaction [Sirolimus results in increased activity of AR protein] (PMID 18776922)
- the compound inhibits the reaction [Testosterone results in increased activity of AR protein] (PMID 18486176)
- the compound promotes the reaction [AR protein binds to KLK3 promoter] (PMID 18487222)
- the compound promotes the reaction [AR protein binds to NCOR2 protein] (PMID 11981028)
- the compound promotes the reaction [Niclosamide inhibits the reaction [AR protein binds to KLK3 promoter]] (PMID 28500234)
- the compound promotes the reaction [Niclosamide results in decreased expression of AR protein] (PMID 28500234)
- the compound promotes the reaction [Niclosamide results in decreased expression of AR protein alternative form] (PMID 28500234)
- [the compound results in decreased susceptibility to the compound] which results in increased expression of and affects the localization of AR protein alternative form (PMID 28500234)
- [the compound results in decreased susceptibility to the compound] which results in increased expression of AR mRNA (PMID 28500234)
- [the compound results in decreased susceptibility to the compound] which results in increased expression of AR mRNA alternative form (PMID 28500234)
- [the compound results in decreased susceptibility to the compound] which results in increased expression of AR protein (PMID 28500234)
- [Dihydrotestosterone co-treated with the compound] promotes the reaction [AR protein binds to PHB1 protein] (PMID 18487222)
- [Dihydrotestosterone co-treated with the compound] promotes the reaction [AR protein binds to SMARCA4 protein] (PMID 18487222)
- [Goserelin co-treated with the compound] results in decreased expression of AR protein (PMID 24323034)
- [Goserelin co-treated with Dutasteride co-treated with the compound co-treated with Ketoconazole] results in decreased expression of AR protein (PMID 24323034)
- [Goserelin co-treated with Dutasteride co-treated with the compound] results in decreased expression of AR protein (PMID 24323034)
- methoxyacetic acid inhibits the reaction [the compound inhibits the reaction [Testosterone results in increased activity of AR protein]] (PMID 18486176)
- mibolerone inhibits the reaction [the compound results in increased expression of AR protein] (PMID 17723170)
- Resveratrol promotes the reaction [the compound results in decreased activity of AR protein] (PMID 20729295)
- [the compound co-treated with Curcumin co-treated with Quercetin] results in increased expression of BAX protein (PMID 27132804)
- the compound inhibits the reaction [Niclosamide results in decreased expression of BAX protein] (PMID 28500234)
- [Niclosamide co-treated with the compound] results in increased expression of BAX protein (PMID 28500234)
- the compound promotes the reaction [Niclosamide results in decreased expression of BCL2 protein] (PMID 28500234)
- Niclosamide promotes the reaction [the compound results in decreased expression of BCL2 protein] (PMID 28500234)
- the compound promotes the reaction [Niclosamide results in decreased expression of BCL2L1 protein] (PMID 28500234)
- Niclosamide promotes the reaction [the compound results in decreased expression of BCL2L1 protein] (PMID 28500234)
- [the compound co-treated with Curcumin co-treated with Quercetin] results in increased expression of CASP3 protein (PMID 27132804)
- the compound results in increased cleavage of and results in increased activity of CASP3 protein (PMID 15638997)
- the compound promotes the reaction [Niclosamide results in increased expression of CASP7 protein modified form] (PMID 28500234)
- the compound inhibits the reaction [Dihydrotestosterone inhibits the reaction [Lipopolysaccharides results in increased expression of CCL2 mRNA]] (PMID 16317058)
- the compound inhibits the reaction [Dihydrotestosterone inhibits the reaction [TNF protein results in increased expression of CCL2 mRNA]] (PMID 16317058)
- Niclosamide promotes the reaction [the compound results in decreased expression of CCND1 protein] (PMID 28500234)
- the compound inhibits the reaction [Dihydrotestosterone inhibits the reaction [Lipopolysaccharides results in increased expression of CD40 mRNA]] (PMID 16317058)
- [the compound co-treated with Curcumin co-treated with Quercetin] results in increased expression of CDKN1A protein (PMID 27132804)
- the compound inhibits the reaction [Metribolone results in increased expression of CLU mRNA] (PMID 17148459)
- the compound inhibits the reaction [Metribolone results in increased expression of CLU protein] (PMID 17148459, 17325745)
- the compound inhibits the reaction [Metribolone results in decreased expression of CREBBP protein] (PMID 15378487)
- the compound inhibits the reaction [Dehydroepiandrosterone results in increased degradation of CYP1A2 mRNA] (PMID 23603339)
- the compound inhibits the reaction [Dihydrotestosterone results in decreased expression of DEPTOR mRNA] (PMID 26558456)
- the compound inhibits the reaction [FOS protein results in increased expression of EGF mRNA] (PMID 15466214)
- the compound inhibits the reaction [bisphenol A promotes the reaction [EGFR protein binds to ESR2 protein]] (PMID 29383186)
- the compound inhibits the reaction [bisphenol A results in increased phosphorylation of EGFR protein] (PMID 29383186)
- [the compound co-treated with Testosterone] results in decreased phosphorylation of EIF4EBP1 protein (PMID 21036700)
- the compound binds to and results in increased activity of ESR1 protein (PMID 33049310)
- the compound inhibits the reaction [Dihydrotestosterone results in increased expression of ETV1 mRNA] (PMID 28757136)
- the compound inhibits the reaction [Metribolone results in increased expression of EZR mRNA] (PMID 16873375)
- the compound inhibits the reaction [Metribolone results in increased phosphorylation of EZR protein] (PMID 16873375)
- the compound inhibits the reaction [Dihydrotestosterone results in decreased expression of FABP4 protein] (PMID 18801408)
- [Niclosamide co-treated with the compound] results in decreased expression of FKBP5 mRNA (PMID 28500234)
- the compound inhibits the reaction [Dihydrotestosterone results in increased expression of FOS mRNA] (PMID 15466214)
- the compound inhibits the reaction [Testosterone results in increased expression of GREB1 mRNA] (PMID 16496412)
- the compound inhibits the reaction [Dihydrotestosterone inhibits the reaction [Lipopolysaccharides results in increased expression of ICAM1 mRNA]] (PMID 16317058)
- the compound inhibits the reaction [Dihydrotestosterone inhibits the reaction [TNF protein results in increased expression of ICAM1 mRNA]] (PMID 16317058)
- [the compound co-treated with Tamoxifen] results in decreased expression of IGF1 protein (PMID 16847815)
- the compound inhibits the reaction [Dihydrotestosterone results in increased expression of IGF1 mRNA] (PMID 16368782)
- [the compound co-treated with Tamoxifen] results in increased expression of IGFBP1 protein (PMID 16847815)
- the compound promotes the reaction [Dihydrotestosterone results in increased expression of IGFBP2 mRNA] (PMID 16368782)
- [the compound co-treated with Tamoxifen] results in increased expression of IGFBP3 protein (PMID 16847815)
- the compound inhibits the reaction [Dihydrotestosterone inhibits the reaction [BCG Vaccine results in increased expression of IL6 mRNA]] (PMID 14532843)
- the compound inhibits the reaction [Dihydrotestosterone inhibits the reaction [Lipopolysaccharides results in increased expression of IL6 mRNA]] (PMID 16317058)
- the compound inhibits the reaction [Dihydrotestosterone inhibits the reaction [TNF protein results in increased expression of IL6 mRNA]] (PMID 16317058)
- the compound inhibits the reaction [IL6 protein results in increased expression of KLK3 mRNA] (PMID 11410519)
- [IL6 protein results in increased expression of NCOA2 protein] which results in decreased susceptibility to the compound (PMID 19240160)
- the compound inhibits the reaction [Dihydrotestosterone results in decreased expression of KIAA1217 mRNA] (PMID 17624924)
- the compound inhibits the reaction [Dihydrotestosterone results in increased expression of KLK2 mRNA] (PMID 23708653)
- the compound inhibits the reaction [Antimony Potassium Tartrate results in increased expression of KLK3 mRNA] (PMID 29462692)
- the compound inhibits the reaction [beta-hexachlorocyclohexane results in increased expression of KLK3 mRNA] (PMID 33207735)
- the compound inhibits the reaction [Butyrates results in increased expression of KLK3 mRNA] (PMID 11059779)
- the compound inhibits the reaction [Dehydroepiandrosterone results in increased expression of KLK3 mRNA] (PMID 17503469)
- the compound inhibits the reaction [Dehydroepiandrosterone results in increased expression of KLK3 protein] (PMID 17503469)
- the compound inhibits the reaction [Dihydrotestosterone results in increased expression of KLK3 mRNA] (PMID 17503469, 17624924, 18487222)
- the compound inhibits the reaction [Dihydrotestosterone results in increased expression of KLK3 protein] (PMID 23405127)
- the compound inhibits the reaction [Dihydrotestosterone results in increased secretion of KLK3 protein] (PMID 25846647, 35595151)

Compound: bicalutamide (MeSH C053541)
